Subunit: NSD1
Organism: Homo sapiens

Complexes listed under this subunit:
1. NSD1 x2 [PDB; PDB:6kqq]
2. NR2F6 x2, NSD1 x2 [PDB; PDB:8c5l]